PPP1R16B (Homo sapiens): relations recorded in Comparative Toxicogenomics Database
Gene-to-gene relations here were derived automatically, often by joining two papers through a shared chemical. They need not mean that one gene acts on the other.

PPP1R16B has its expression controlled by TGFB1 [PMID 30165855].
PPP1R16B is affected by 17beta-estradiol [PMID 17404688, 30165855]; Aflatoxin B2 alpha [PMID 30157460]; Arsenic [PMID 25304211]; BKM120 [PMID 36139627]; FR900359 [PMID 37730182]; FREE Fe [PMID 20368581]; Iron [PMID 20368581]; N(alpha)-methyl-L-tryptophan [PMID 31054353]; S-(1,2-dichlorovinyl)-L-cysteine [PMID 35811015]; aflatoxin B1 [PMID 27153756, 30157460]; all-trans-retinoic acid [PMID 23724009, 33167477]; arsenite(3-) [PMID 23974009]; atrazine [PMID 22378314]; benzene [PMID 19162166]; benzo[a]pyrene [PMID 27901495, 30157460, 35870112]; bisphenol A [PMID 31601247]; cadmium atom [PMID 24376830]; isotretinoin [PMID 20436886]; lead(0) [PMID 28903495]; lipopolysaccharide [PMID 35811015]; methylmercury chloride [PMID 28001369]; nickel atom [PMID 24768652, 25583101]; progesterone [PMID 17404688]; propanal [PMID 26079696]; sotorasib [PMID 36139627].
PPP1R16B is affected by taurine [PMID 16579726]; thapsigargin [PMID 22378314]; trametinib [PMID 36139627]; triclosan [PMID 30510588]; tunicamycin [PMID 22378314].